Category: Diffuse Scleroderma
Organism: Homo sapiens
Source: DisGeNet, disease

Members (5):
1. CAV1, CCN2, CCR6, HLA-DRB1, IRF5